Factor F430 (cpd03425) in ModelSEED biochemistry

formula C42H46N6NiO13, charge -4, mass 902.0; SMILES C[C@@]12CC(=O)N[C@@]13C[C@@H]1N=C(C[C@H]4N=C5/C(=C6/[C@@H](CCC(=O)[O-])[C@H](CC(=O)[O-])/C(=C/C(=N3)[C@H]2CCC(=O)[O-])[N]6[Ni+])C(=O)CC[C@H]5[C@@H]4CC(=O)[O-])[C@@](C)(CC(N)=O)[C@@H]1CCC(=O)[O-]; InChIKey WVYGWIRRSRZOQU-OIJCLHOTSA-J

Synonyms: Coenzyme F430; F(430) penta-anion; coenzyme F430; coenzyme F430 penta-anion; factor F430 penta-anion; factor F430(5-); nickel porphinoid; oxidized coenzyme F430

KEGG C05777; MetaCyc CPD-7425; ChEBI 60540; BiGG f430

Formed in:
- H+ + 15,17-seco-F430-17-acid <=> H2O + Factor F430 (rxn10512)
- H+ + factor F430 seco-precursor <=> H2O + Factor F430 (rxn24591)
- ATP + factor F430 seco-precursor <=> ADP + Phosphate + Factor F430 (rxn47116, EC 6.4.1.9)
- ATP + 15,17(3)-seco-F430-17(3)-acid <=> ADP + Phosphate + Factor F430 (rxn53379)
Consumed in:
- Factor F430 => Ni2+ + Precorrin 2 (rxn02777)